HOXA9-MEIS1-PBX1 complex
Homo sapiens, CORUM

MEIS1 is capable of forming a triple complex with HOXA9 and each of the three known PBX proteins in the absence of DNA (PMID:10082572). PBX1 protein is partitioned between the nucleus and cytoplasm (PMID: 10082572).

Functions: DNA binding; nucleus; cytoplasm; erythrocyte differentiation
Disease: Aberrant activation of the HOX, MEIS, and PBX homeodomain protein families is associated with leukemias, and retrovirally driven coexpression of HOXA9 and MEIS1 is sufficient to induce myeloid leukemia in mice (cited in PMID:10082572).
Cell line: human U-937 and KG1 myeloid leukemia cells
Purification: anti tag coimmunoprecipitation; coimmunoprecipitation; electrophoretic mobility shift assay; fluorescence microscopy
Reference: PMID 10082572

Subunits (3):
- HOXA9 (homeobox A9): Homeobox protein Hox-A9
- MEIS1 (Meis homeobox 1): Homeobox protein Meis1
- PBX1 (PBX homeobox 1): Pre-B-cell leukemia transcription factor 1
